MNXR173410: 1-O-trans-Cinnamoyl-beta-D-glucopyranose:alcohol O-cinnamoyltransferase

Reaction: alpha-D-glucose + Propyl cinnamate = 1-O-(trans-cinnamoyl)-beta-D-glucose + 1-propanol
Mass and charge balanced.
Compounds:
- alpha-D-glucose (MNXM1105027; chebi:17925), C6H12O6, charge 0, SMILES OC[C@H]1O[C@H](O)[C@H](O)[C@@H](O)[C@@H]1O
- Propyl cinnamate (MNXM727775; chebi:8501), C12H14O2, charge 0, SMILES CCCOC(=O)/C=C/C1=CC=CC=C1
- 1-O-(trans-cinnamoyl)-beta-D-glucose (MNXM1616; chebi:16279), C15H18O7, charge 0, SMILES O=C(/C=C/C1=CC=CC=C1)O[C@@H]1O[C@H](CO)[C@@H](O)[C@H](O)[C@H]1O
- 1-propanol (MNXM6396; chebi:28831), C3H8O, charge 0, SMILES CCCO
EC numbers: 2.3.1.152 (alcohol O-cinnamoyltransferase)

The same reaction in each source database:
- ModelSEED rxn15509 (1-O-trans-Cinnamoyl-beta-D-glucopyranose:alcohol O-cinnamoyltransferase; R05061): trans-Cinnamoyl beta-D-glucoside + Optal = Propyl cinnamate + alpha-D-Glucose
